Organism: Shigella flexneri

Member: Putative colanic acid biosynthesis acetyltransferase WcaB, gene wcaB (SF2122), UniProt P0ACD1, EC 2.3.1.-
Member: Putative colanic acid biosynthesis acetyltransferase WcaF, gene wcaF (SF2117), UniProt P0ACD3, EC 2.3.1.-
Member: Colanic acid biosynthesis protein WcaM, gene wcaM (SF2106), UniProt P37775

Pathway: slime polysaccharide biosynthesis (slime biogenesis) in Shigella flexneri.
